EC 2.4.1.35, phenol beta-glucosyltransferase (SABIO-RK enzyme)
Other names: UDP-glucose:phenol beta-D-glucosyltransferase; UDPglucosyltransferase (ambiguous); phenol-beta-D-glucosyltransferase; UDP glucosyltransferase (ambiguous); UDP-glucose glucosyltransferase (ambiguous); uridine diphosphoglucosyltransferase
Class: Transferases > Glycosyltransferases > Hexosyltransferases

Reactions measured:
- Phenol + UDPglucose <-> UDP + Aryl beta-D-glucoside
- UDPglucose + ROH <-> UDP + D-Glucoside
- UDPglucose + Caffeate <-> UDP + Caffeic acid 3-glucoside
- UDPglucose + 2-Coumarate <-> UDP + trans-beta-D-Glucosyl-2-hydroxycinnamate
- UDPglucose + trans-3-Hydroxycinnamate <-> UDP + 3-Coumaroyl beta-D-glucoside
- UDPglucose + Quercetin <-> UDP + Quercetin glucoside
- UDPglucose + Luteolin <-> UDP + Luteolin glucoside